Baiap2-Tiam1 complex
Rattus norvegicus, CORUM

Further experiments done in 293T cells and in NIH-3T3 cells. Stimulation of Tiam1 interaction with IRSp53, either through forced Tiam1 overexpression or Ras activation by growth factor, enhances IRSp53 interaction with WAVE2 and Rac and leads to its redistribution, recruiting IRSp53 effects toward a Rac phenotype (ruffles).

Synonyms: Tiam1-IRSp53 complex
Functions: intracellular protein transport; protein targeting; protein transport; small GTPase mediated signal transduction; actin cytoskeleton organization; actin cytoskeleton
Purification: coimmunoprecipitation
Reference: PMID 15899863

Subunits (2):
- Tiam1 (TIAM Rac1 associated GEF 1): T-cell lymphoma invasion and metastasis 1
- Baiap2 (BAR/IMD domain containing adaptor protein 2): Brain-specific angiogenesis inhibitor 1-associated protein 2
